EC 2.8.2.9: tyrosine-ester sulfotransferase (BRENDA) (part 1 of 2)

Sekura, R.D.; Jakoby, W.B. Aryl sulfotransferase IV from rat liver (1981), Arch. Biochem. Biophys., 211, 352-359.
Organisms: Rattus norvegicus
Substrates and products: 3'-phosphoadenylylsulfate + 2-chloro-4-nitrophenol -> adenosine 3',5'-bisphosphate + 2-chloro-4-nitrophenyl sulfate; 3'-phosphoadenylylsulfate + 2-cyanoethyl-N-hydroxythioacetamide -> adenosine 3',5'-bisphosphate + ?; 3'-phosphoadenylylsulfate + 2-naphthol -> adenosine 3',5'-bisphosphate + 2-naphthyl sulfate; 3'-phosphoadenylylsulfate + 3-chlorophenol -> adenosine 3',5'-bisphosphate + 3-chlorophenyl sulfate; 3'-phosphoadenylylsulfate + 3-methoxy-4-hydroxyphenylglycol -> adenosine 3',5'-bisphosphate + ?; 3'-phosphoadenylylsulfate + 3-methylphenol -> adenosine 3',5'-bisphosphate + 3-methylphenyl sulfate; 3'-phosphoadenylylsulfate + 3-nitrophenol -> adenosine 3',5'-bisphosphate + 3-nitrophenyl sulfate; 3'-phosphoadenylylsulfate + 4-chlorophenol -> adenosine 3',5'-bisphosphate + 4-chlorophenyl sulfate; 3'-phosphoadenylylsulfate + 4-methoxyphenol -> adenosine 3',5'-bisphosphate + 4-methoxyphenyl sulfate; 3'-phosphoadenylylsulfate + 4-methylphenol -> adenosine 3',5'-bisphosphate + 4-methylphenyl sulfate; 3'-phosphoadenylylsulfate + 4-nitrophenol -> adenosine 3',5'-bisphosphate + 4-nitrophenyl sulfate; 3'-phosphoadenylylsulfate + 5-hydroxytryptophol -> adenosine 3',5'-bisphosphate + ?; 3'-phosphoadenylylsulfate + dopamine -> adenosine 3',5'-bisphosphate + ?; 3'-phosphoadenylylsulfate + epinephrine -> adenosine 3',5'-bisphosphate + ?; 3'-phosphoadenylylsulfate + L-tyrosine methyl ester -> adenosine 3',5'-bisphosphate + L-tyrosine methyl ester 4-sulfate; 3'-phosphoadenylylsulfate + methylphenol -> adenosine 3',5'-bisphosphate + methylphenyl sulfate (3-methylphenol or 4-methylphenol); 3'-phosphoadenylylsulfate + N-acetylserotonin -> adenosine 3',5'-bisphosphate + ?; 3'-phosphoadenylylsulfate + nitrophenol -> adenosine 3',5'-bisphosphate + nitrophenyl sulfate (3-nitrophenol or 4-nitrophenol); 3'-phosphoadenylylsulfate + phenol -> adenosine 3',5'-bisphosphate + phenyl sulfate; 3'-phosphoadenylylsulfate + tyramine -> adenosine 3',5'-bisphosphate + ?; catalyzes sulfate ester formation with simple phenols at an acidic pH and with several physiological metabolites at a more alkaline pH
Metals and ions: KCl (activates below 0.1 M, inhibits at higher concentrations); NaCl (activates below 0.1 M, inhibits at higher concentrations)
Inhibitors (-): KCl (activates below 0.1 M, inhibits at higher concentrations); NaCl (activates below 0.1 M, inhibits at higher concentrations)
KM: 0.1 mM for 2-naphthol (pH 5.5, 37°C); 0.16 mM for dopamine (pH 5.5, 37°C); 0.17 mM for 4-nitrophenol (pH 5.5, 37°C); 0.2 mM for 3-methoxy-4-hydroxyphenylglycol (pH 5.5, 37°C); 0.21 mM for 5-hydroxytryptophol (pH 5.5, 37°C); 0.26 mM for 2-Chloro-4-nitrophenyl sulfate (pH 7, 25°C); 0.34 mM for 4-Chlorophenol (pH 5.5, 37°C); 0.39-0.4 mM for 3-chlorophenol (pH 5.5, 37°C); 0.43 mM for epinephrine (pH 5.5, 37°C); 0.44 mM for 3-Nitrophenol (pH 5.5, 37°C); 0.46 mM for tyramine (pH 5.5, 37°C); 0.91 mM for tyrosine methyl ester (pH 5.5, 37°C); 0.92 mM for phenol (pH 5.5, 37°C); 1.2 mM for 4-Methylphenol (pH 5.5, 37°C); 1.4 mM for 4-methoxyphenol (pH 5.5, 37°C); 1.5 mM for N-acetylserotonin (pH 5.5, 37°C); 6.9 mM for 2-cyanoethyl-N-hydroxythioacetamide (pH 5.5, 37°C)
kcat: 0.02 s-1 for 4-Methylphenol (pH 5.5, 37°C); 0.0233 s-1 for 2-cyanoethyl-N-hydroxythioacetamide (pH 5.5, 37°C); 0.03 s-1 for phenol (pH 5.5, 37°C); 0.0467 s-1 for tyramine (pH 5.5, 37°C); 0.07 s-1 for dopamine (pH 5.5, 37°C); 0.122 s-1 for epinephrine (pH 5.5, 37°C); 0.14 s-1 for 5-hydroxytryptophol (pH 5.5, 37°C); 0.183 s-1 for 3-methylphenol (pH 5.5, 37°C); 0.183 s-1 for 3-methoxy-4-hydroxyphenolglycol (pH 5.5, 37°C); 0.233 s-1 for tyrosine methyl ester (pH 5.5, 37°C); 0.3 s-1 for N-acetylserotonin (pH 5.5, 37°C); 0.317 s-1 for 4-Chlorophenol (pH 5.5, 37°C); 0.45 s-1 for 3-chlorophenol (pH 5.5, 37°C); 0.45 s-1 for 4-methoxyphenol (pH 5.5, 37°C); 0.517 s-1 for 4-nitrophenol (pH 5.5, 37°C); 0.7 s-1 for 2-naphthol (pH 5.5, 37°C); 0.8 s-1 for 3-Nitrophenol (pH 5.5, 37°C)
Specific activity: 0.55 µmol/min/mg
Source tissue: liver
Subunits: dimer (2 * 33500, SDS-PAGE)
Molecular weight: 33500 Da (2 * 33500, SDS-PAGE); 61000 Da (gel filtration)
pH optimum: 5.5 (2-naphthol, sodium acetate buffer)
Temperature optimum: 37 °C (assay at)
pI: 5.8 (pH gradient from pH 3.5 to pH 10 in a linear sucrose gradient from 5% to 40%)

Duffel, M.W.; Jakoby, W.B. On the mechanism of aryl sulfotransferase (1981), J. Biol. Chem., 256, 11123-11127.
Organisms: Rattus norvegicus
Protein: male
Reaction and mechanism: 3'-phosphoadenylyl sulfate + L-tyrosine methyl ester = adenosine 3',5'-bisphosphate + L-tyrosine methyl ester 4-sulfate (random rapid equilibrium bi bi kinetic mechanism)
Substrates and products: 3'-phosphoadenylylsulfate + 2-chloro-4-nitrophenol <=> adenosine 3',5'-bisphosphate + 2-chloro-4-nitrophenyl sulfate; 3'-phosphoadenylylsulfate + L-tyrosine methyl ester -> adenosine 3',5'-bisphosphate + L-tyrosine methyl ester 4-sulfate
Inhibitors (-): 2-chloro-4-nitrophenol; 2-Chloro-4-nitrophenyl sulfate (product inhibition); 2-naphthol (potent product inhibitor); 3'-phosphoadenylylsulfate; adenosine 3',5'-bisphosphate; phenol (poor inhibitor of the reverse reaction)
Source tissue: liver
Purification: male

Mattock, P.; Jones, J.G. Partial purification and properties of an enzyme from rat liver that catalyses the sulphation of L-tyrosyl derivatives (1970), Biochem. J., 116, 797-803.
Organisms: Rattus norvegicus
Substrates and products: 3'-phosphoadenylylsulfate + L-tyrosine methyl ester -> adenosine 3',5'-bisphosphate + L-tyrosine methyl ester 4-sulfate; 3'-phosphoadenylylsulfate + tyramine -> adenosine 3',5'-bisphosphate + ?
Activators (+): 2-mercaptoethanol (activates, degree of activation is more marked with preparations previously stored at 0°C or -10°C); dithiothreitol (activates, degree of activation is more marked with preparations previously stored at 0°C or -10°C); glutathione (activates, degree of activation is more marked with preparations previously stored at 0°C or -10°C)
Inhibitors (-): 4-chloromercuribenzoate; iodoacetate; NEM; o-Iodosobenzoate
Specific activity: 0.1 µmol/min/mg
Source tissue: liver
Purification: partial

Mattock, P.; Barford, D.J.; Basford, J.M.; Jones, J.G. The effect of substrate concentration and pH on the enzymic sulphation of L-tyrosyl derivatives (1970), Biochem. J., 116, 805-810.
Organisms: Rattus norvegicus
Reaction and mechanism: 3'-phosphoadenylyl sulfate + L-tyrosine methyl ester = adenosine 3',5'-bisphosphate + L-tyrosine methyl ester 4-sulfate (random rapid equilibrium bi bi kinetic mechanism)
Substrates and products: 3'-phosphoadenylylsulfate + L-tyrosine methyl ester -> adenosine 3',5'-bisphosphate + L-tyrosine methyl ester 4-sulfate; 3'-phosphoadenylylsulfate + N-acetyl-L-tyrosine ethyl ester -> adenosine 3',5'-bisphosphate + N-acetyl-L-tyrosine O4-sulfate; 3'-phosphoadenylylsulfate + tyramine -> adenosine 3',5'-bisphosphate + ?; adenosine 3'-phosphate 5'-sulfophosphate + L-tyrosine methyl ester -> ?; enzyme is specific for substrate molecules with a free and unprotonated amino group and an unionized hydroxyl group
Inhibitors (-): iodoacetamide (pH 7.5, 30°C, inhibition prevented by presence of 3'-phosphate 5'-sulfatophosphate but not by L-tyrosine methyl ester)
KM: 0.000008 mM for adenosine 3'-phosphate 5'-sulfophosphate (pH 7.5, 37°C); 0.3 mM for L-tyrosine methyl ester (pH 7.5, 37°C)
Source tissue: liver

Zheng, Y.; Bergold, A.; Duffel, M.W. Affinity labeling of aryl sulfotransferase IV. Identification of a peptide sequence at the binding site for 3-phosphoadenosine-5-phosphosulfate (1994), J. Biol. Chem., 269, 30313-30319.
Organisms: Rattus norvegicus
Protein: cloned and expressed in Escherichia coli
Inhibitors (-): 2'-O-[(R)-formyl(adenin-9-yl)methyl]-(S)-glyceraldehyde 3'-triphosphate (ATPDA, irreversible, inhibition prevented by either adenosine 3,5'-diphosphate or 3'-phosphoadenylylsulfate, binds to Lys65 and Cys66 at the PAPS binding site)
Ki: 0.09 mM for 2'-O-[(R)-formyl(adenin-9-yl)methyl]-(S)-glyceraldehyde 3'-triphosphate (pH 7, 37°C)
Source tissue: liver
Cloning: rat enzyme expressed in Escherichia coli
Purification: cloned and expressed in Escherichia coli

Barford, D.J.; Jones, J.G. The physiological role of L-tyrosine methyl sulphotransferase (1971), Biochem. J., 125, 76P-77P.
Organisms: Rattus norvegicus
Natural substrates and products: it appears unlikely that the enzyme is involved in the biosynthesis of proteins containing L-tyrosine O-sulfate residues, it is probably important in sulfation of physiologically active amines
Substrates and products: 3'-phosphoadenylylsulfate + 5-hydroxytryptamine -> adenosine 3',5'-bisphosphate + ?; 3'-phosphoadenylylsulfate + L-tyrosine amide -> adenosine 3',5'-bisphosphate + O-sulfo-L-tyrosine amide; 3'-phosphoadenylylsulfate + L-tyrosine methyl ester -> adenosine 3',5'-bisphosphate + L-tyrosine methyl ester 4-sulfate; 3'-phosphoadenylylsulfate + tyramine -> adenosine 3',5'-bisphosphate + ?; involved in the sulfation of physiologically active amines
Source tissue: liver
pI: 5.3 (3 fractions with different pI: 6.6, 5.8 and 5.3); 5.8 (3 fractions with different pI: 6.6, 5.8 and 5.3); 6.6 (3 fractions with different pI: 6.6, 5.8 and 5.3)

Vargas, F.; Frerot, O.; Tuong, M.D.T.; Schwartz, J.C. Characterization of a tyrosine sulfotransferase in rat brain using cholecystokinin derivatives as acceptors (1985), Biochemistry, 24, 5938-5943.
Organisms: Rattus norvegicus
Substrates and products: 3'-phosphoadenylylsulfate + Asp-Arg-Asp-Tyr-Met-Gly -> adenosine 3',5'-bisphosphate + ?; 3'-phosphoadenylylsulfate + caerulein -> adenosine 3',5'-bisphosphate + ? (nonsulfated); 3'-phosphoadenylylsulfate + cholecystokinin -> adenosine 3',5'-bisphosphate + ? (nonsulfated); 3'-phosphoadenylylsulfate + tert-butoxycarbonyl-Asp-Arg-Asp-Tyr-Met-Gly -> adenosine 3',5'-bisphosphate + ?; 3'-phosphoadenylylsulfate + tert-butoxycarbonyl-Asp-Tyr -> adenosine 3',5'-bisphosphate + tert-butoxycarbonyl-Asp-Tyr-O4-sulfate; 3'-phosphoadenylylsulfate + tert-butoxycarbonyl-Asp-Tyr-Met -> adenosine 3',5'-bisphosphate + tert-butoxycarbonyl-Asp-Tyr-(O4-sulfate)-Met; 3'-phosphoadenylylsulfate + tert-butoxycarbonyl-Asp-Tyr-Met-Gly -> adenosine 3',5'-bisphosphate + tert-butoxycarbonyl-Asp-Tyr-(O4-sulfate)-Met-Gly; 3'-phosphoadenylylsulfate + tert-butoxycarbonyl-Asp-Tyr-Met-Gly-Trp -> adenosine 3',5'-bisphosphate + tert-butoxycarbonyl-Asp-Tyr-(O4-sulfate)-Met-Gly-Trp; 3'-phosphoadenylylsulfate + tert-butoxycarbonyl-Asp-Tyr-Met-Gly-Trp-Met -> adenosine 3',5'-bisphosphate + tert-butoxycarbonyl-Asp-Tyr-(O4-sulfate)-Met-Gly-Trp-Met; 3'-phosphoadenylylsulfate + tert-butoxycarbonyl-Asp-Tyr-Met-Gly-Trp-Met-Asp-Phe-NH2 -> adenosine 3',5'-bisphosphate + tert-butoxycarbonyl-Asp-Tyr-(O4-sulfate)-Met-Gly-Trp-Met-Asp-Phe-NH2 (i.e. Boc-CCK-8 ns); 3'-phosphoadenylylsulfate + tert-butoxycarbonylcholecystokinin-octapeptide -> adenosine 3',5'-bisphosphate + ?
Metals and ions: MnCl2 (activates at 0.2 mM)
Inhibitors (-): 2,6-Dichloro-4-nitrophenol; 4-chloromercuribenzoate; adenosine 5'-triphosphate; CaCl2; CoCl2; CuCl2; EDTA; FeCl3; MgCl2; Triton X-100; V2O5; ZnCl2
KM: 0.00012 mM for 3'-phosphoadenylylsulfate (pH 7.4, 37°C); 0.14 mM for t-butyloxycarbonyl-cholecystokinin-octapeptide (pH 7.4, 37°C)
Localisation: microsome
Source tissue: brain (cerebral cortex)
pH optimum: 5.8
pH stability: 7 (activity strongly decreases above pH 7)

Saidha, T.; Schiff, J.A. Purification and properties of a phenol sulphotransferase from Euglena using L-tyrosine as substrate (1994), Biochem. J., 298, 45-50.
Organisms: Euglena gracilis
Protein: var. bacillaris, W10BSmL, aplastidic mutant
Substrates and products: 3'-phosphoadenylylsulfate + 2-chlorophenol -> adenosine 3',5'-bisphosphate + 2-chlorophenyl sulfate; 3'-phosphoadenylylsulfate + 2-naphthol -> adenosine 3',5'-bisphosphate + 2-naphthyl sulfate; 3'-phosphoadenylylsulfate + 3-chlorophenol -> adenosine 3',5'-bisphosphate + 3-chlorophenyl sulfate; 3'-phosphoadenylylsulfate + 3-methoxy-4-hydroxyphenylglycol -> adenosine 3',5'-bisphosphate + ?; 3'-phosphoadenylylsulfate + 3-nitrophenol -> adenosine 3',5'-bisphosphate + 3-nitrophenyl sulfate; 3'-phosphoadenylylsulfate + 4-chlorophenol -> adenosine 3',5'-bisphosphate + 4-chlorophenyl sulfate; 3'-phosphoadenylylsulfate + 4-nitrophenol -> adenosine 3',5'-bisphosphate + 4-nitrophenyl sulfate; 3'-phosphoadenylylsulfate + Ala-Tyr -> adenosine 3',5'-bisphosphate + Ala-(O-sulfo)Tyr; 3'-phosphoadenylylsulfate + GlyTyr -> adenosine 3',5'-bisphosphate + Gly-(O-sulfo)Tyr; 3'-phosphoadenylylsulfate + L-4-hydroxyphenylglycine -> adenosine 3',5'-bisphosphate + ?; 3'-phosphoadenylylsulfate + L-tyrosine -> adenosine 3',5'-bisphosphate + tyrosine O4-sulfate; 3'-phosphoadenylylsulfate + L-tyrosine allyl ester -> adenosine 3',5'-bisphosphate + tyrosine allyl ester 4-sulfate; 3'-phosphoadenylylsulfate + L-tyrosine amide -> adenosine 3',5'-bisphosphate + O-sulfo-L-tyrosine amide; 3'-phosphoadenylylsulfate + L-tyrosine benzyl ester -> adenosine 3',5'-bisphosphate + tyrosine benzyl ester 4-sulfate; 3'-phosphoadenylylsulfate + L-tyrosine ethyl ester -> adenosine 3',5'-bisphosphate + tyrosine ethyl ester 4-sulfate; 3'-phosphoadenylylsulfate + L-tyrosine methyl ester -> adenosine 3',5'-bisphosphate + L-tyrosine methyl ester 4-sulfate; 3'-phosphoadenylylsulfate + L-tyrosine tert-butyl ester -> adenosine 3',5'-bisphosphate + tyrosine tert-butyl ester 4-sulfate; 3'-phosphoadenylylsulfate + nitrophenol -> adenosine 3',5'-bisphosphate + nitrophenyl sulfate (3-nitrophenol or 4-nitrophenol); 3'-phosphoadenylylsulfate + TyrGly -> adenosine 3',5'-bisphosphate + 4O-sulfo-Tyr-Gly; not: adenosine 5'-phosphosulfate
Inhibitors (-): adenosine 3',5'-bisphosphate (PAP, competitive to 3'-phosphoadenylylsulfate); Tyrosine O4-sulfate (uncompetitive to L-tyrosine)
Ki: 0.02 mM for adenosine 3',5'-bisphosphate (pH 7, 37°C); 0.5 mM for Tyrosine O4-sulfate (pH 7, 37°C)
KM: 0.033 mM for L-tyrosine (pH 7, 37°C); 0.08 mM for L-tyrosine tert-butyl ester (pH 7, 37°C); 0.1 mM for 2-naphthol (L-tyrosine ethyl ester, pH 7, 37°C); 0.133 mM for L-tyrosine benzyl ester (pH 7, 37°C); 0.15 mM for L-tyrosine methyl ester (pH 7, 37°C); 0.2 mM for 3-methoxy-4-hydroxyphenylglycol (L-tyrosinamide, pH 7, 37°C); 0.35 mM for AlaTyr (pH 7, 37°C); 0.37 mM for L-tyrosine ethyl ester (pH 7, 37°C); 0.39-0.4 mM for 3-chlorophenol (pH 7, 37°C); 0.416 mM for 3-Nitrophenol (pH 7, 37°C); 0.5 mM for 2-chlorophenol (pH 7, 37°C); 0.55 mM for 4-Chlorophenol (pH 7, 37°C); 0.714 mM for L-4-hydroxyphenylglycine (pH 7, 37°C); 0.833 mM for Tyr-Gly (pH 7, 37°C); 1.25 mM for 4-nitrophenol (pH 7, 37°C); 2.5 mM for GlyTyr (pH 7, 37°C)
Specific activity: 0.2053 µmol/min/mg
Subunits: monomer (1 * 26000, SDS-PAGE)
Molecular weight: 26000 Da (gel filtration)
pH optimum: 7
Stability: instable to freezing
Storage: 4°C, 10 mM potassium phosphate, pH 6.8, 250 mM sucrose and 0.02% w/v NaN3, no more than 10% loss of activity after 5 months

Sekura, R.D.; Duffel, M.W.; Jakoby, W.B. Aryl sulfotransferases (1981), Methods Enzymol., 77, 197-206.
Organisms: Rattus norvegicus
Substrates and products: 3'-phosphoadenylylsulfate + 2-cyanoethyl-N-hydroxythioacetamide -> adenosine 3',5'-bisphosphate + ?; 3'-phosphoadenylylsulfate + 2-cyanoethyl-N-hydroxythioacetimidate -> adenosine 3',5'-bisphosphate + ?; 3'-phosphoadenylylsulfate + 2-naphthol -> adenosine 3',5'-bisphosphate + 2-naphthyl sulfate; 3'-phosphoadenylylsulfate + 4-chlorophenol -> adenosine 3',5'-bisphosphate + 4-chlorophenyl sulfate; 3'-phosphoadenylylsulfate + 4-methoxyphenol -> adenosine 3',5'-bisphosphate + 4-methoxyphenyl sulfate; 3'-phosphoadenylylsulfate + epinephrine -> adenosine 3',5'-bisphosphate + ?; 3'-phosphoadenylylsulfate + L-tyrosine methyl ester -> adenosine 3',5'-bisphosphate + L-tyrosine methyl ester 4-sulfate; 3'-phosphoadenylylsulfate + phenol -> adenosine 3',5'-bisphosphate + phenyl sulfate; 3'-phosphoadenylylsulfate + tyramine -> adenosine 3',5'-bisphosphate + ?
Inhibitors (-): 2,6-Dichloro-4-nitrophenol; adenosine 3',5'-bisphosphate; Aryl sulfates; Pentachlorophenol; thiol reagents
KM: 0.024 mM for 3'-phosphoadenylylsulfate (pH 5.5, 37°C); 0.1 mM for 2-naphthol (pH 5.5, 37°C); 0.34 mM for 4-Chlorophenol; 0.43 mM for epinephrine (pH 5.5, 37°C); 0.46 mM for tyramine (pH 5.5, 37°C); 0.91 mM for tyrosine methyl ester; 0.92 mM for phenol (pH 5.5, 37°C); 1.4 mM for 4-methoxyphenol (pH 5.5, 37°C); 6.9 mM for 2-cyanoethyl-N-hydroxythioacetamide (pH 5.5, 37°C)
kcat: 0.03 s-1 for phenol; 0.0467 s-1 for tyramine (pH 5.5, 37°C); 0.122 s-1 for epinephrine (pH 5.5, 37°C); 0.233 s-1 for tyrosine methyl ester (pH 5.5, 37°C); 0.233 s-1 for 2-cyanoethyl-N-hydroxythioacetimidate (pH 5.5, 37°C); 0.3 s-1 for 4-Chlorophenol; 0.45 s-1 for 4-methoxyphenol (pH 5.5, 37°C); 0.7 s-1 for 2-naphthol (pH 5.5, 37°C)
Specific activity: 0.54 µmol/min/mg
Source tissue: liver
Subunits: dimer (2 * 33500, SDS-PAGE)
Molecular weight: 33500 Da (2 * 33500, SDS-PAGE); 61000 Da (gel filtration)
pH optimum: 5.5 (2-naphthol, no formation of sulfate esters from tyrosine methyl ester, epinephrine, octopamine, tyramine, serotonin, N-acetylserotonin)
pI: 5.8
Storage: 4°C, sodium phosphate buffer, pH 7.0, 0.25 M sucrose, 5 mM 2-mercaptoethanol, 3 mM NaN3, 5% loss of activity per week at protein concentration between 0.5 and 1 mg/ml
Organic solvents: Acetone (5% acetone is not inhibitory)
Purification: aryl sulfotransferase IV

Guo, W.X.; Yang, Y.S.; Chen, X.; McPhie, P.; Jakoby, W.B. Changes in substrate specificity of the recombinant form of phenol sulfotransferase IV (tyrosine-ester sulfotransferase) (1994), Chem. Biol. Interact., 92, 25-31.
Organisms: Rattus norvegicus
Substrates and products: 3'-phosphoadenylylsulfate + 2-naphthol -> adenosine 3',5'-bisphosphate + 2-naphthyl sulfate; 3'-phosphoadenylylsulfate + 2-naphthylamine -> adenosine 3',5'-bisphosphate + 2-naphthylamine sulfate; 3'-phosphoadenylylsulfate + 4-nitrophenol -> adenosine 3',5'-bisphosphate + 4-nitrophenyl sulfate; 3'-phosphoadenylylsulfate + dopamine -> adenosine 3',5'-bisphosphate + ?; 3'-phosphoadenylylsulfate + estrone -> adenosine 3',5'-bisphosphate + ?; 3'-phosphoadenylylsulfate + hydrocortisone -> adenosine 3',5'-bisphosphate + ?; 3'-phosphoadenylylsulfate + L-tyrosine methyl ester -> adenosine 3',5'-bisphosphate + L-tyrosine methyl ester 4-sulfate; 3'-phosphoadenylylsulfate + quercetin -> adenosine 3',5'-bisphosphate + ?; natural enzyme acts best with naphthylamine at an acidic pH and the recombinant enzyme best at high pH values
KM: 0.00085 mM for quercetin (pH 7, 25°C); 0.0021 mM for estrone (pH 9, 25°C); 0.012 mM for hydrocortisone (pH 7, 25°C); 0.072 mM for 4-nitrophenol (pH 7, 25°C); 0.12 mM for 2-naphthol (pH 7, 25°C); 0.37 mM for 2-naphthol (pH 5.5, 25°C); 0.41 mM for dopamine (pH 9, 25°C); 0.62 mM for tyrosine methylester (pH 8, 25°C); 0.78 mM for 4-nitrophenol (pH 5.5, 25°C); 1.1 mM for 2-Naphthylamine (pH 9, 25°C)
Source tissue: liver
Variants: G208R (same pattern of specific activities as wild-type enzyme)
pH optimum: natural enzyme acts best with naphthylamine at an acidic pH and the recombinant enzyme best at high pH values

Burkart, M.D.; Wong, C.H. A continuous assay for the spectrophotometric analysis of sulfotransferases using aryl sulfotransferase IV (1999), Anal. Biochem., 274, 131-137.
Organisms: Rattus norvegicus
Substrates and products: 3'-phosphoadenylylsulfate + 4-nitrophenol -> adenosine 3',5'-bisphosphate + 4-nitrophenyl sulfate
KM: 26.4 mM for adenosine 3',5'-bisphosphate (pH 7, 25°C); 41 mM for 3'-phosphoadenylylsulfate (pH 6, 25°C)
Source tissue: liver
Cloning: beta-form
Purification: beta-form

Chapman, E.; Bryan, M.C.; Wong, C.H. Mechanistic studies of beta-arylsulfotransferase IV (2003), Proc. Natl. Acad. Sci. USA, 100, 910-915.
Organisms: Rattus norvegicus
Reaction and mechanism: 3'-phosphoadenylyl sulfate + L-tyrosine methyl ester = adenosine 3',5'-bisphosphate + L-tyrosine methyl ester 4-sulfate (mechanism)
Substrates and products: 3'-phosphoadenylylsulfate + 2-fluoro-4-nitrophenol <=> adenosine 3',5'-bisphosphate + 2-fluoro-4-nitrophenyl sulfate; 3'-phosphoadenylylsulfate + 3-fluoro-4-nitrophenol <=> adenosine 3',5'-bisphosphate + 3-fluoro-4-nitrophenyl sulfate; 3'-phosphoadenylylsulfate + 4-methylumbelliferol <=> adenosine 3',5'-bisphosphate + 4-methylumbelliferyl sulfate; 3'-phosphoadenylylsulfate + 4-nitrophenol <=> adenosine 3',5'-bisphosphate + 4-nitrophenyl sulfate; transfer of a sulfuryl group to an aryl hydroxyl group
Source tissue: liver
Variants: H104A (no enzymatic activity)
pH optimum: 6.8 (assay at, forward direction); 7.6 (assay at, reverse direction)

Chen, G.; Baron, J.; Duffel, M.W. Enzyme- and sex-specific differences in the intralobular localizations and distributions of aryl sulfotransferase IV (tyrosine-ester sulfotransferase) and alcohol (hydroxysteroid) sulfotransferase a in rat liver (1995), Drug Metab. Dispos., 23, 1346-1353.
Organisms: Rattus norvegicus, Rattus norvegicus Sprague-Dawley
Protein: Sprague-Dawley [Rattus norvegicus, Rattus norvegicus Sprague-Dawley]
Source tissue: liver (distribution of the enzyme) [Rattus norvegicus]
pH optimum: 5.5 (assay at) [Rattus norvegicus]
Temperature optimum: 37 °C (assay at) [Rattus norvegicus]

Chen, X.; Yang, Y.S.; Zheng, Y.; Martin, B.M.; Duffel, M.W.; Jakoby, W.B. Tyrosine-ester sulfotransferase from rat liver: Bacterial expression and identification (1992), Protein Expr. Purif., 3, 412-426.
Organisms: Rattus norvegicus
Substrates and products: active with phenols, hydroxylamines and esters of tyrosine
Source tissue: liver
Purification: homogeneity, 2 isoforms

Duffel, M.W. Molecular specificity of aryl sulfotransferase IV (tyrosine-ester sulfotransferase) for xenobiotic substrates and inhibitors (1994), Chem. Biol. Interact., 92, 3-14.
Organisms: Rattus norvegicus
Substrates and products: (1S)-2-methyl-1-phenylpropan-1-ol -> adenosine 3',5'-bisphosphate + (1S)-2-methyl-1-phenylpropyl sulfate (stereochemical configuration is important, the other enantiomer acts as inhibitor); 3'-phosphoadenylylsulfate + 4-chloro-N-hydroxyaniline -> adenosine 3',5'-bisphosphate + ?; 3'-phosphoadenylylsulfate + N-hydroxy-N-ethylaniline -> adenosine 3',5'-bisphosphate + ?; 3'-phosphoadenylylsulfate + N-hydroxy-N-methylaniline -> adenosine 3',5'-bisphosphate + ?; R-(-)-1,2,3,4-tetrahydro-1-naphthol -> adenosine 3',5'-bisphosphate + (R)-(-)-1,2,3,4-tetrahydro-1-naphthyl sulfate (stereochemical configuration is important, the other enantiomer acts as inhibitor)
Inhibitors (-): 1-naphthaldehyde (reversible); 1-naphthoic acid; 1-naphthylacetic acid (competitive with respect to 1-naphththalenemethanol); 2-naphthaldehyde (reversible); 2-naphthoic acid (reversible); 2-naphthylacetic acid (competitive with respect to 1-naphththalenemethanol); 4-chloro-N-hydroxyaniline (at high concentrations); benzoic acid (competitive with respect to 1-naphththalenemethanol); naproxen (competitive with respect to 1-naphththalenemethanol); phenylacetic acid (competitive with respect to 1-naphthalenemethanol); R-(+)-2-methyl-1-phenylpropanol (competitive, reversible inhibitor, stereochemical configuration is important, the other enantiomer acts as substrate); S-(+)-1,2,3,4-tetrahydro-1-naphthol (competitive, reversible inhibitor, stereochemical configuration is important, the other enantiomer acts as substrate); salicylic acid (competitive with respect to 1-naphththalenemethanol)
Ki: 0.016 mM for 1-naphthoic acid (pH 7, 37°C); 0.029 mM for 1-naphthaldehyde (pH 7, 37°C); 0.041 mM for 2-naphthoic acid (pH 7, 37°C); 0.067 mM for salicylic acid (pH 7, 37°C); 0.089 mM for 2-naphthaldehyde (pH 7, 37°C); 0.13 mM for naproxen (pH 7, 37°C); 0.2 mM for 1-naphthylacetic acid (pH 7, 37°C); 0.28 mM for benzoic acid (pH 7, 37°C); 0.41 mM for 2-naphthylacetic acid (pH 7, 37°C); 1.1 mM for phenylacetic acid (pH 7, 37°C)
KM: 0.026 mM for 4-chloro-N-hydroxyaniline (pH 7, 37°C); 0.12 mM for N-hydroxy-N-methylaniline (pH 7, 37°C); 0.65 mM for N-hydroxy-N-ethylaniline (pH 7, 37°C)
Source tissue: liver

King, R.S.; Duffel, M.W. Oxidation-dependent inactivation of aryl sulfotransferase IV by primary N-hydroxy arylamines during in vitro assays (1997), Carcinogenesis, 18, 843-849.
Organisms: Rattus norvegicus, Rattus norvegicus Sprague-Dawley
Protein: male; Sprague-Dawley [Rattus norvegicus]; Sprague-Dawley [Rattus norvegicus Sprague-Dawley]
Substrates and products: 3'-phosphoadenylylsulfate + 2-naphthol -> adenosine 3',5'-bisphosphate + 2-naphthyl sulfate [Rattus norvegicus, Rattus norvegicus Sprague-Dawley]; 3'-phosphoadenylylsulfate + 4-chloro-N-hydroxyaniline -> adenosine 3',5'-bisphosphate + ? (oxidative degradation N-hydroxyaniline causes inhibition) [Rattus norvegicus, Rattus norvegicus Sprague-Dawley]; 3'-phosphoadenylylsulfate + N-hydroxy-2-aminofluorene -> adenosine 3',5'-bisphosphate + ? (causes inhibition under reaction conditions where oxidative degradation occurs) [Rattus norvegicus, Rattus norvegicus Sprague-Dawley]; 3'-phosphoadenylylsulfate + N-hydroxyaniline -> adenosine 3',5'-bisphosphate + ? (oxidative degradation of N-hydroxyaniline causes inhibition) [Rattus norvegicus, Rattus norvegicus Sprague-Dawley]; forms sulfuric acid esters from a wide range of phenols, tyrosine carboxyesters, catechols, benzylic alcohols, arylhydroxamic acids and N-hydroxy arylamines. Stereochemical configuration of chiral benzyclic alcohols is an important factor in substrate specificity. One enantiomer may act as substrate, the other as inhibitor [Rattus norvegicus, Rattus norvegicus Sprague-Dawley]
Inhibitors (-): 4-chloro-N-hydroxyaniline (causes inhibition under reaction conditions where oxidative degradation occurs) [Rattus norvegicus]; N-hydroxy-2-aminofluorene (N-OH-2AF, causes inhibition under reaction conditions where oxidative degradation occurs) [Rattus norvegicus]; N-hydroxyaniline (causes inhibition under reaction conditions where oxidative degradation occurs, activity rapidly decreases to less than 10% of the initial activity) [Rattus norvegicus]
KM: 0.026 mM for 4-chloro-N-hydroxyaniline (pH 7, 37°C) [Rattus norvegicus]; 0.23 mM for N-hydroxyaniline (pH 7, 37°C) [Rattus norvegicus]
Specific activity: 0.104 µmol/min/mg (recombinant enzyme) [Rattus norvegicus]; 0.8-1 µmol/min/mg (native enzyme) [Rattus norvegicus]
Source tissue: liver [Rattus norvegicus]
Subunits: x * 33500, SDS-PAGE [Rattus norvegicus]
Molecular weight: 33500 Da (x * 33500, SDS-PAGE) [Rattus norvegicus]
Storage: -70°C, stable for 6 months in sodium acetate buffer, pH 5.5, 0.25 M sucrose, 10% glycerol, 1 mM dithiothreitol at protein concentration of 1 mg/ml [Rattus norvegicus]

King, R.S.; Sharma, V.; Pedersen, L.C.; Kakuta, Y.; Negishi, M.; Duffel, M.W. Structure-function modeling of the interactions of N-alkyl-N-hydroxyanilines with rat hepatic aryl sulfotransferase IV (2000), Chem. Res. Toxicol., 13, 1251-1258.
Organisms: Rattus norvegicus
Substrates and products: 3'-phosphoadenylylsulfate + 2-naphthol -> adenosine 3',5'-bisphosphate + 2-naphthyl sulfate; 3'-phosphoadenylylsulfate + N-ethyl-N-hydroxyaniline -> adenosine 3',5'-bisphosphate + ?; 3'-phosphoadenylylsulfate + N-hydroxy-N-methylaniline -> adenosine 3',5'-bisphosphate + ?; 3'-phosphoadenylylsulfate + N-hydroxy-N-n-propylaniline -> adenosine 3',5'-bisphosphate + ?
Inhibitors (-): N-n-butyl-N-hydroxyaniline (competitive, reversible)
Ki: 0.066 mM for N-n-butyl-N-hydroxyaniline (pH 7, 37°C)
KM: 0.119 mM for N-hydroxy-N-methylaniline (pH 7, 37°C); 0.161 mM for N-hydroxy-N-n-propylaniline (pH 7, 37°C); 0.65 mM for N-ethyl-N-hydroxyaniline (pH 7, 37°C)
Specific activity: 0.8-1 µmol/min/mg
Source tissue: liver
Subunits: x * 33500, SDS-PAGE
Molecular weight: 33500 Da (x * 33500, SDS-PAGE)
Purification: homogeneity

Malejka-Giganti, D.; Ringer, D.P.; Vijayaraghavan, P.; Kiehlbauch, C.C.; Kong, J. Aryl sulfotransferase IV deficiency in rat liver carcinogenesis initiated with diethylnitrosamine and promoted with N-2-fluorenylacetamide or its C-9-oxidized metabolites (1997), Exp. Mol. Pathol., 64, 63-77.
Organisms: Rattus norvegicus
Substrates and products: 3'-phosphoadenylylsulfate + 9-hydroxy-N-2-fluorenylacetamide -> adenosine 3',5'-bisphosphate + ?
Source tissue: liver

Marshall, A.D.; Darbyshire, J.F.; McPhie, P.; Jakoby, W.B. A review of the effects of manipulation of the cysteine residues of rat aryl sulfotransferase IV (1998), Chem. Biol. Interact., 109, 107-116.
Organisms: Rattus norvegicus
Substrates and products: 3'-phosphoadenylylsulfate + 2-naphthol -> adenosine 3',5'-bisphosphate + 2-naphthyl sulfate; 3'-phosphoadenylylsulfate + 4-nitrophenol -> adenosine 3',5'-bisphosphate + 4-nitrophenyl sulfate
Activators (+): 5,5'-dithiobis(2-nitrobenzoate) (low concentrations lead to increase of activity at a physiological pH, higher concentrations lead to complete inactivation); Diamide (low concentrations lead to increase of activity at a physiological pH, higher concentrations lead to complete inactivation); glutathione disulfide (leads to the formation of internal disulfide bonds between Cys66 and Cys232, activates the enzyme and allows it to function at a pH optimum in the physiological range)
Inhibitors (-): Phenylarsine oxide (effective inhibitor)
Source tissue: liver
Variants: C232S (mutant is catalytically active); C66S (mutant is catalytically active, can not be activated by glutathione disulfide)
pH optimum: pH optima for sulfation are dependent on the oxidation state of the sulfotransferase; 5.4; 6 (two optima: pH 6 and pH 9.7, reduced enzyme activity with 2-naphthylamine as substrate); 8 (oxidized enzyme); 9.7 (two optima: pH 6 and pH 9.7, reduced activity with 2-naphthylamine as substrate)

Ringer, D.P.; Yerokun, T.; Khan, A.S. Molecular mechanisms for the regulation of aryl sulfotransferase IV expression during 2-acetylaminofluorene-induced hepatocarcinogenesis in rat (1994), Chem. Biol. Interact., 92, 343-350.
Organisms: Rattus norvegicus
Inhibitors (-): N-Hydroxy-2-acetylaminofluorene (N-OH-2AAF, formation of AST IV:2AAF adducts leads to irreversible inactivation)
Source tissue: liver

Zhu, X.; Veronese, M.E.; Iocco, P.; McMannus, M.E. cDNA cloning and expression of a new form of human aryl sulfotransferase (1996), Int. J. Biochem. Cell Biol., 28, 565-571.
Organisms: Homo sapiens
Protein: SULT1A2 (P50226)
Substrates and products: 3'-phosphoadenylylsulfate + 4-nitrophenol -> adenosine 3',5'-bisphosphate + 4-nitrophenyl sulfate; no substrate for isozymes HAST4 and HAST4v: dopamine
Inhibitors (-): 2,6-Dichloro-4-nitrophenol (50% inhibition of HAST4 at 0.005 mM; 50% inhibition of HAST4v at 0.02 mM)
KM: 0.000203 mM for 3'-phosphoadenylylsulfate (isoenzyme HAST4v); 0.00525 mM for 3'-phosphoadenylylsulfate (isoenzyme HAST4); 0.00775 mM for 4-nitrophenol (isoenzyme HAST4v); 0.0737 mM for 4-nitrophenol (isoenzyme HAST4)
Source tissue: brain; liver
Cloning: HAST4; HAST4v, variant of HAST4